Pathway: L-homocysteine biosynthesis
Organism: Chlorobaculum tepidum (strain ATCC 49652 / DSM 12025 / NBRC 103806 / TLS) (Chlorobium tepidum)

Class: Amino-acid biosynthesis

Sub-pathway: L-homocysteine from S-adenosyl-L-homocysteine
Step 1 of 1: Adenosylhomocysteinase, gene ahcY (CT0721), UniProt Q8KEG8, EC 3.13.2.1
  S-adenosyl-L-homocysteine + H2O = L-homocysteine + adenosine [RHEA:21708]
  Cofactors: NAD(+)
  Location: Cytoplasm
  Evidence for the pathway: by sequence model
